Reaction: 1,2-Diacyl-sn-glycerol(16:1(9Z)/20:5(5Z,8Z,11Z,14Z,17Z)) + Phosphatidylcholine(18:2(9Z,12Z)/16:0) = 1-18:2(9Z,12Z)-2-lysophosphatidylcholine + Triacylglycerol (16:1(9Z)/20:5(5Z,8Z,11Z,14Z,17Z)/16:0)
Not balanced or not checked.
Compounds:
- 1,2-Diacyl-sn-glycerol(16:1(9Z)/20:5(5Z,8Z,11Z,14Z,17Z)) (MNXM1091529; biggM:12dgr1619Z205n3)
- Phosphatidylcholine(18:2(9Z,12Z)/16:0) (MNXM1093779; biggM:pc182n6160)
- 1-18:2(9Z,12Z)-2-lysophosphatidylcholine (MNXM1091653; biggM:1agpc182)
- Triacylglycerol (16:1(9Z)/20:5(5Z,8Z,11Z,14Z,17Z)/16:0) (MNXM1094202; biggM:tag1619Z205n3160)

The same reaction in each source database:
- BiGG: 1-18:2(9Z,12Z)-2-lysophosphatidylcholine + Triacylglycerol (16:1(9Z)/20:5(5Z,8Z,11Z,14Z,17Z)/16:0) = 1,2-Diacyl-sn-glycerol(16:1(9Z)/20:5(5Z,8Z,11Z,14Z,17Z)) + Phosphatidylcholine(18:2(9Z,12Z)/16:0)

Names: Phospholipid: diacylglycerol acyltransferase (16:1(9Z)/20:5(5Z,8Z,11Z,14Z,17Z)/16:0)

Source identifiers: BiGG PLDAGAT_HDE_EPA_PALM_PC_8_c
MetaNetX MNXR161347
